Tetrahydrofolate interconversion in Paramagnetospirillum magneticum (strain ATCC 700264 / AMB-1) (Magnetospirillum magneticum)

Class: One-carbon metabolism

Member: Bifunctional protein FolD, gene folD (amb4374), UniProt Q2VYZ7, EC 1.5.1.5, 3.5.4.9
  (6R)-5,10-methylene-5,6,7,8-tetrahydrofolate + NADP(+) = (6R)-5,10-methenyltetrahydrofolate + NADPH [RHEA:22812]
  (6R)-5,10-methenyltetrahydrofolate + H2O = (6R)-10-formyltetrahydrofolate + H(+) [RHEA:23700]
  Evidence for the pathway: by sequence model
Member: Serine hydroxymethyltransferase, gene glyA (amb2339), UniProt Q2W4T2, EC 2.1.2.1
  (6R)-5,10-methylene-5,6,7,8-tetrahydrofolate + glycine + H2O = (6S)-5,6,7,8-tetrahydrofolate + L-serine [RHEA:15481]
  Cofactors: pyridoxal 5'-phosphate
  Location: Cytoplasm
  Evidence for the pathway: by sequence model
